Chlorophyll biosynthesis in Euglena gracilis

Class: Porphyrin-containing compound metabolism

Member: Porphobilinogen deaminase, chloroplastic, UniProt P13446, EC 2.5.1.61
  4 porphobilinogen + H2O = hydroxymethylbilane + 4 NH4(+) [RHEA:13185]
  Cofactors: dipyrromethane
  Location: Plastid, chloroplast
  Function: Tetrapolymerization of the monopyrrole PBG into the hydroxymethylbilane pre-uroporphyrinogen in several discrete steps.
Member: Magnesium-chelatase subunit ChlI, gene chlI, UniProt P31205, EC 6.6.1.1
  protoporphyrin IX + Mg(2+) + ATP + H2O = Mg-protoporphyrin IX + ADP + phosphate + 3 H(+) [RHEA:13961]
  Location: Plastid, chloroplast
  Function: Involved in chlorophyll biosynthesis; introduces a magnesium ion into protoporphyrin IX to yield Mg-protoporphyrin IX.
